2-(6-((3-(4-(diphenylmethoxy)piperidino)propyl)amino)imidazo(1,2-b)pyridazin-2-yl)-2-methylpropionic acid
Cavia porcellus, Comparative Toxicogenomics Database, MeSH C469683

Interactions in context:
- 2-(6-((3-(4-(diphenylmethoxy)piperidino)propyl)amino)imidazo(1,2-b)pyridazin-2-yl)-2-methylpropionic acid inhibits the reaction [Dexamethasone results in increased expression of CSF2 mRNA] (PMID 12438553)
- 2-(6-((3-(4-(diphenylmethoxy)piperidino)propyl)amino)imidazo(1,2-b)pyridazin-2-yl)-2-methylpropionic acid inhibits the reaction [Dexamethasone results in increased expression of CXCL8 mRNA] (PMID 12438553)
- 2-(6-((3-(4-(diphenylmethoxy)piperidino)propyl)amino)imidazo(1,2-b)pyridazin-2-yl)-2-methylpropionic acid inhibits the reaction [Dexamethasone results in increased expression of IFNG mRNA] (PMID 12438553)
- 2-(6-((3-(4-(diphenylmethoxy)piperidino)propyl)amino)imidazo(1,2-b)pyridazin-2-yl)-2-methylpropionic acid inhibits the reaction [Dexamethasone results in increased expression of IL13 mRNA] (PMID 12438553)
- 2-(6-((3-(4-(diphenylmethoxy)piperidino)propyl)amino)imidazo(1,2-b)pyridazin-2-yl)-2-methylpropionic acid inhibits the reaction [Dexamethasone results in increased expression of IL1A mRNA] (PMID 12438553)
- 2-(6-((3-(4-(diphenylmethoxy)piperidino)propyl)amino)imidazo(1,2-b)pyridazin-2-yl)-2-methylpropionic acid inhibits the reaction [Dexamethasone results in increased expression of TNF mRNA] (PMID 12438553)
